Protein complexes predicted from mass spectrometry experiments, hu.MAP 3.0, confidence level 1 of 6 (1 is the highest)
Organism: Homo sapiens
Each line gives the genes, then the name.

PER1, PER3 -> Complex 03840.1
BCL9L, PYGO2, ZMIZ1 -> Complex 03841.1
IFI35, PHF19 -> Complex 03842.1
S100A9, S100A7 -> Complex 03843.1
NRGN, TRIM62 -> Complex 03844.1
CACNG1, AACS, TMEM222, MFSD1 -> Complex 03845.1
MPO, CTSG -> Complex 03846.1
FAM170A, ZNG1F, CSNK1A1L, ZNF358 -> Complex 03847.1
HIP1, GLS2 -> Complex 03848.1
RFPL1, RFPL3, ASNSD1 -> Complex 03849.1
INS, PRSS12 -> Complex 03850.1
SPIN4, SPIN3, YRDC, SPINDOC, SPIN1 -> Complex 03851.1
APOBEC3D, MRPL49, RBMS2, RBM45, FUBP3, STRBP, HELZ2 -> Complex 03852.1
STS, DCT, VASN, JAG2 -> Complex 03853.1
PSAP, GRN, SYT4 -> Complex 03854.1
PPIAL4G, BLTP2, XKRX, VPS13A -> Complex 03855.1
EPHB2, EPHA5 -> Complex 03856.1
PLEKHN1, ELP2, ELP3, KPTN -> Complex 03857.1
SLC9A6, SLC9A7 -> Complex 03858.1
TMC5, MYCT1, CIB1, TMEM204 -> Complex 03859.1
RFPL4A, RFPL4B -> Complex 03860.1
USO1, SETD9 -> Complex 03861.1
EPHA1, ESPNL, USP34, DYNC2H1, DYNC2LI1, WDR13, RELCH -> Complex 03862.1
COX7A2, COX6B1 -> Complex 03863.1
HMOX1, SERPINB5, STAT3, S100A7A, TREX2 -> Complex 03864.1
FHIP1A, HOOK3, FHIP1B, AKTIP, HOOK1 -> Complex 03865.1
SERPINB2, EEA1 -> Complex 03866.1
TNFRSF10A, SDS, NTF4, FADD -> Complex 03867.1
CDC34, UBE2R2 -> Complex 03868.1
ANGPTL8, CHRDL2 -> Complex 03869.1
YDJC, STK32C -> Complex 03870.1
RPL7A, TTF1 -> Complex 03871.1
SYT5, SYT1, VLDLR -> Complex 03872.1
BTBD7, KLHL14 -> Complex 03873.1
ETFA, ETFB, C8orf82 -> Complex 03874.1
GPD1, GPD1L -> Complex 03875.1
GNB5, RGS6, RGS7 -> Complex 03876.1
PRORP, C20orf96 -> Complex 03877.1
MME, PXMP2 -> Complex 03878.1
CACNG8, IGSF21 -> Complex 03879.1
